Ortholog: two-component system, response regulator, stage 0 sporulation protein A
KEGG ortholog K07699
Symbol: spo0A

[Pathways]
Two-component system (map02020)
Quorum sensing (map02024)

[Functional classification]
KEGG Orthology (KO) > Brite Hierarchies > Protein families: signaling and cellular processes > Two-component system
Two-component system > Spo family > KinABCDE-Spo0FA (sporulation control)

[Genes in model organisms]
Bacillus subtilis subsp. subtilis 168: spo0A

[Cross-references]
COG: COG0784
GO: 0000156

[References]
Castilla-Llorente V et al. kinC/D-mediated heterogeneous expression of spo0A during logarithmical growth in Bacillus subtilis is responsible for partial suppression of phi 29 development. Mol Microbiol 68:1406-17 (2008) doi:10.1111/j.1365-2958.2008.06234.x
Jiang M et al. Multiple histidine kinases regulate entry into stationary phase and sporulation in Bacillus subtilis. Mol Microbiol 38:535-42 (2000) doi:10.1046/j.1365-2958.2000.02148.x
